A biochemical reaction

## Equation
3'-Phosphoadenylyl sulfate + Estrone <=> Adenosine 3',5'-bisphosphate + Estrone 3-sulfate

## Compounds
  3'-Phosphoadenylyl sulfate (C00053, C10H15N5O13P2S)
  Adenosine 3',5'-bisphosphate (C00054, C10H15N5O10P2)
  Estrone (C00468, C18H22O2)
  Estrone 3-sulfate (C02538, C18H22O5S)

## Substrate-product pairs
  3'-Phosphoadenylyl sulfate / Adenosine 3',5'-bisphosphate (RC00007)
  Estrone / Estrone 3-sulfate (RC00128)

## Pathways
  Steroid hormone biosynthesis (map00140)
  Metabolic pathways (map01100)

This reaction is 3'-phosphoadenylylsulfate:estrone 3-sulfotransferase.
KEGG reaction R02350

## Enzymes
  steroid sulfotransferase (EC 2.8.2.15)
  estrone sulfotransferase (EC 2.8.2.4)

## Orthologs
  estrone sulfotransferase (SULT1E1, STE, K01016): human SULT1E1

## Cross-references
  RHEA: 15976
